Caption: Domain organization and proposed biosynthetic pathway of epicoccamide A (1). SAM, S-adenosylmethionine. Modules in blue denote incorporation of the starter unit from malonyl-CoA or methylmalonyl-CoA, and those in orange denote incorporation of L-alanine
Paper: Mining and characterization of the PKS–NRPS hybrid for epicoccamide A: a mannosylated tetramate derivative from Epicoccum sp. CPCC 400996. Tao Zhang, et al. Microb Cell Fact. 2022;21:249. PMC9685919, F4
Pathway figure: Mining and characterization of the PKS–NRPS hybrid for epicoccamide A: a mannosylated tetramate derivative from Epicoccum sp. CPCC 400996
